Ortholog: beta-1,3-galactosyltransferase 2
KEGG ortholog K07820
Symbol: B3GALT2
EC: 2.4.1.86

[Reactions catalysed]
  UDP-D-galactose + Lc3Cer <=> UDP + Lc4Cer (R06006)

[Pathways]
  Glycosphingolipid biosynthesis - lacto and neolacto series (map00601)
  Metabolic pathways (map01100)

[Modules]
  Glycosphingolipid biosynthesis, lacto-series, LacCer => Lc4Cer (M00070)

[Functional classification]
  KEGG Orthology (KO) > Brite Hierarchies > Protein families: metabolism > Glycosyltransferases
  Enzymes > 2. Transferases > 2.4  Glycosyltransferases > 2.4.1  Hexosyltransferases > 2.4.1.86  N-acetyl-beta-D-glucosaminide beta-(1,3)-galactosyltransferase
  Glycosyltransferases > Glycan extension > Type 1 chain
  Glycosyltransferase reactions [br08203.html] > Galactosyltransferase reactions

[Genes in model organisms]
  Homo sapiens (human): B3GALT2
  Mus musculus (house mouse): B3galt2
  Rattus norvegicus (rat): B3galt2
  Danio rerio (zebrafish): b3galt8, 100331460, 100536819, 100537407, 101882239, b3galt2, b4galt3, beta-1, si:dkeyp-98a7.1, b3galt11, b3galt10.1

[Cross-references]
  GO: 0008499
  CAZy: GT31

[References]
  Amado M et al. A family of human beta3-galactosyltransferases. Characterization of four members of a UDP-galactose:beta-N-acetyl-glucosamine/beta-nacetyl-galactosamine beta-1,3-galactosyltransferase family. J Biol Chem 273:12770-8 (1998) PMID:9582303
